Participants:
- (11Z)-eicosenoyl-CoA [(11Z)-eicosenoyl-CoA(4−)]: CHEBI:74069; formula C41H68N7O17P3S, charge -4; SMILES CCCCCCCC/C=C\CCCCCCCCCC(=O)SCCNC(=O)CCNC(=O)[C@H](O)C(C)(C)COP(=O)([O-])OP(=O)([O-])OC[C@H]1O[C@@H](n2cnc3c(N)ncnc32)[C@H](O)[C@@H]1OP(=O)([O-])[O-]
- O2 [dioxygen]: CHEBI:15379; formula O2, charge 0; SMILES O=O
- (2E,11Z)-eicosadienoyl-CoA [(2E,11Z)-icosadienoyl-CoA(4−)]: CHEBI:76388; formula C41H66N7O17P3S, charge -4; SMILES CCCCCCCC/C=C\CCCCCCC/C=C/C(=O)SCCNC(=O)CCNC(=O)[C@H](O)C(C)(C)COP(=O)([O-])OP(=O)([O-])OC[C@H]1O[C@@H](n2cnc3c(N)ncnc32)[C@H](O)[C@@H]1OP(=O)([O-])[O-]
- H2O2 [hydrogen peroxide]: CHEBI:16240; formula H2O2, charge 0; SMILES OO
Reaction SMILES (left to right): CCCCCCCC/C=C\CCCCCCCCCC(=O)SCCNC(=O)CCNC(=O)[C@H](O)C(C)(C)COP(=O)([O-])OP(=O)([O-])OC[C@H]1O[C@@H](N2C=NC3=C2N=CN=C3N)[C@H](O)[C@@H]1OP(=O)([O-])[O-].O=O>>CCCCCCCC/C=C\CCCCCCC/C=C/C(=O)SCCNC(=O)CCNC(=O)[C@H](O)C(C)(C)COP(=O)([O-])OP(=O)([O-])OC[C@H]1O[C@@H](N2C=NC3=C2N=CN=C3N)[C@H](O)[C@@H]1OP(=O)([O-])[O-].[H]OO[H]
Status: preliminary, chemically balanced.

Enzymes curated in Swiss-Prot (7 proteins, 7 organisms):
- Bos taurus (Bovine): ACOX1, Peroxisomal acyl-coenzyme A oxidase 1 (Q3SZP5; physiological direction left-to-right; by similarity)
- Cavia porcellus (Guinea pig): ACOX1, Peroxisomal acyl-coenzyme A oxidase 1 (Q9Z1N0; physiological direction left-to-right; by similarity)
- Homo sapiens (Human): ACOX1, Peroxisomal acyl-coenzyme A oxidase 1 (Q15067; physiological direction left-to-right; curator inference; PMID:17458872)
- Mus musculus (Mouse): Acox1, Peroxisomal acyl-coenzyme A oxidase 1 (Q9R0H0; physiological direction left-to-right; by similarity)
- Phascolarctos cinereus (Koala): ACOX1, Peroxisomal acyl-coenzyme A oxidase 1 (Q8HYL8; physiological direction left-to-right; by similarity)
- Pongo abelii (Sumatran orangutan) (Pongo pygmaeus abelii): ACOX1, Peroxisomal acyl-coenzyme A oxidase 1 (Q5RC19; physiological direction left-to-right; by similarity)
- Rattus norvegicus (Rat): Acox1, Peroxisomal acyl-coenzyme A oxidase 1 (P07872; physiological direction left-to-right; by similarity)

Literature: PMID:35951481

These participants make up RHEA:86155: (11Z)-eicosenoyl-CoA + O2 = (2E,11Z)-eicosadienoyl-CoA + H2O2
Comment: Inferred from experimental evidence in parent RHEA:78851.
Specific form of: a long-chain 2,3-saturated fatty acyl-CoA + O2 = a long-chain (2E)-enoyl-CoA + H2O2 (RHEA:78851)
